unm_m685 (ZFIN:ZDB-GENE-070117-276)
Organism: Danio rerio
Type: Gene Ontology causal activity model

Annotated activities:
- ZDB-GENE-070117-276 acts causally upstream of or within central nervous system maturation [mutant phenotype: PMID 9007242]
- ZDB-GENE-070117-276 acts causally upstream of or within ventricular system development [mutant phenotype: PMID 9007242]